Echinocystic acid <=> Quillaic acid
KEGG reaction R13150

## Equation
Echinocystic acid <=> Quillaic acid

## Compounds
- Echinocystic acid (C08942, C30H48O4)
- Quillaic acid (C08972, C30H46O5)

## Substrate-product pairs
- Echinocystic acid / Quillaic acid (RC03242)

## Pathways
- Biosynthesis of various plant secondary metabolites (map00999)
- Metabolic pathways (map01100)
- Biosynthesis of secondary metabolites (map01110)

## Modules
- QS-7 biosynthesis, 2,3-epoxysqualene => QS-7 (M00971)

## Orthologs
- echinocystic acid C23-oxidase (CYP714E52, K26482)

## Comment
- C23-oxidase
- unclear reaction

## References
- Reed J et al. Elucidation of the pathway for biosynthesis of saponin adjuvants from the soapbark tree. Science 379:1252-1264 (2023) PMID:36952412
